MNXR130491: reaction in the MetaNetX namespace

Reaction: STAT1 + Phosphatase = ((STAT1_activated)(PP))
Not balanced or not checked.
Compounds:
- STAT1 (MNXM162868; sabiorkM:26517)
- Phosphatase (MNXM163554; sabiorkM:26531)
- ((STAT1_activated)(PP)) (MNXM163925; sabiorkM:26525)

The same reaction in each source database:
- SABIO-RK 11413: ((STAT1_activated)(PP)) = STAT1 + Phosphatase
